Klotho protein-mediated network of signaling pathways
Klotho Protein: A Multifaceted Guardian of Healthy Aging and Its Therapeutic Potential. Jianlin Shen, et al. Int J Nanomedicine. 2025;20(NA). PMC12164893, F1

Klotho protein-mediated network of signaling pathways. This figure shows the multiple biological pathways Klotho protein is involved in and its intermolecular interactions. Klotho induces PF4 production, which affects cognitive function after crossing the blood-brain barrier. In calcium and phosphorus metabolism, FGF23 binds to the α-Klotho-FGFR complex, activating the FGF signaling pathway to maintain balance. FGF19 and FGF21 bind to β-Klotho-FGFR complexes for metabolic regulation. In the Nrf2-GR pathway, increased Klotho leads to Nrf2 binding to antioxidant response element (ARE), enhancing glutathione reductase (GR) expression and activity. Klotho is also involved in Wnt/β-catenin and TGF-β pathways. In the Wnt/β-catenin pathway, it may affect β-catenin – related processes, and in the TGF-β pathway, it inhibits receptor binding and reduces oxidative stress. Overall, these pathways highlight Klotho’s significance in health maintenance and anti – aging

Automatic matches of the figure's words to Homo sapiens gene names (unchecked): PF4, FGF23, FGF21, FGF19
